Curated chemical-gene interactions, Comparative Toxicogenomics Database
Organism: Rattus norvegicus

The compound binds to protein:
- Cnr1 (PMID 17327489)

Compound: N-(3-(4-chlorophenyl)-2-(3-cyanophenyl)-1-methylpropyl)-2-methyl-2-((5-(trifluoromethyl)pyridin-2-yl)oxy)propanamide (MeSH C521311)
